# osomolarity two-component system, phosphorelay intermediate protein YPD1
KEGG ortholog K11232
Symbol: YPD1

Pathways:
* Two-component system (map02020)
* MAPK signaling pathway - yeast (map04011)

Genes in model organisms:
* Saccharomyces cerevisiae (budding yeast): YPD1
* Schizosaccharomyces pombe (fission yeast): mpr1
